Overall pathway analysis shows the pathways, which played important roles in shaping the lipidomic profile of serum in the 90Sr-exposed mice based on the statistically significant intermediates identified in this study
Serum dyslipidemia is induced by internal exposure to strontium-90 in mice, lipidomic profiling using a data-independent LC/MS approach. Maryam Goudarzi, et al. J Proteome Res. ;14(9):4039-4049. PMC5327919, F5

Overall pathway analysis shows the pathways, which played important roles in shaping the lipidomic profile of serum in the 90Sr-exposed mice based on the statistically significant intermediates identified in this study. This figure summarizes all the observed perturbations in the lipidome. The location (membrane bilayer, cytosol) of each observed cellular response is numerically marked.
